Coagulation pathway (SBML model, repository sybila/biodivine-boolean-models) (part 1 of 2)

Organism: Homo sapiens


Species
- KNG1:KLKB1_complex: symbol csa11; levels 0-1; hgnc 6371; hgnc 6383
- F5a:F10a_complex: symbol csa13; levels 0-1; hgnc F10; hgnc F5
- F8:F9_complex: symbol csa12; levels 0-1; hgnc 3546; hgnc 35531
- PLAT:SERPINE1_complex: symbol csa16; levels 0-1; hgnc 9051; hgnc 8593
- Fibrinogen_complex: symbol csa17; levels 0-1; GO:0005577; hgnc 3661; hgnc 3662; hgnc 3694
- TAT complex_complex: symbol csa14; levels 0-1; hgnc 775
- Thrombin:Thrombomodulin_complex: symbol csa25; levels 0-1; hgnc 11784
- C3b:Bb:C3b_complex: symbol csa27; levels 0-1; hgnc 1037
- C5b-9_complex_Endothelium, vascular: symbol csa32; levels 0-1; GO:0005579; hgnc 1339; hgnc 1346; hgnc 1352; hgnc 1353; hgnc 1354; hgnc 1358; hgnc HGNC:1346
- C3b:Bb_complex: symbol csa26; levels 0-1; fixed; hgnc 1037
- C2a:C4b_complex: symbol csa35; levels 0-1; hgnc 1324
- ACE2:Spike_complex: symbol csa37; levels 0-1; hgnc 13557; UniProt P0DTC2 S
- SERPINF2:Plasmin_complex: symbol csa38; levels 0-1; hgnc 9075
- Fibrinogen:GP6_complex: symbol csa42; levels 0-1; GO:0005577; hgnc HGNC:14388
- GP6:alpha2beta1:VWF_complex: symbol csa40; levels 0-1; hgnc 14338; hgnc 6137; hgnc 6153; hgnc 12726
- GP6:alpha2:beta1_complex: symbol csa39; levels 0-1; hgnc 14338; hgnc 6137; hgnc 6153
- ITGA2:ITGAB1_complex: symbol csa41; levels 0-1; fixed; hgnc 6137; hgnc 6153
- C5b-9_complex_Endothelium, vascular: symbol csa43; levels 0-1; GO:0005579; hgnc 1339; hgnc 1346; hgnc 1352; hgnc 1353; hgnc 1354; hgnc 1358
- F12a: symbol sa165; levels 0-1; hgnc F12
- KLKB1: symbol sa167; levels 0-1; fixed; hgnc 6371
- KNG1: symbol sa169; levels 0-1; fixed; hgnc 6383
- F12: symbol sa170; levels 0-1; fixed; hgnc 3530
- Small peptide_Blood: symbol sa171; levels 0-1
- F11: symbol sa172; levels 0-1; hgnc 3529
- F11a: symbol sa173; levels 0-1; hgnc F11
- F9: symbol sa174; levels 0-1; fixed; hgnc 35531
- F9a: symbol sa175; levels 0-1; hgnc F9
- F10: symbol sa177; levels 0-1; fixed; hgnc 3528
- Small peptide_Blood: symbol sa178; levels 0-1
- F8: symbol sa179; levels 0-1; hgnc 3546
- F8a: symbol sa180; levels 0-1; hgnc F8
- Thrombin_Blood: symbol sa181; levels 0-1; hgnc 3535
- Prothrombin: symbol sa182; levels 0-1; fixed; hgnc 3535
- Small peptide_Blood: symbol sa183; levels 0-1
- angiotensin II_simple_molecule: symbol sa194; levels 0-1; CHEBI:2718
- angiotensin I_simple_molecule: symbol sa195; levels 0-1; CHEBI:2718
- AGT: symbol sa196; levels 0-1; fixed; hgnc 333
- REN: symbol sa197; levels 0-1; hgnc REN
- ACE: symbol sa198; levels 0-1; hgnc 2707
- F5: symbol sa200; levels 0-1; fixed; hgnc 3541
- Antithrombin: symbol sa202; levels 0-1; hgnc 775
- Thrombin_Blood: symbol sa203; levels 0-1; hgnc F2
- PROC: symbol sa205; levels 0-1; hgnc 9451
- SARS-CoV-2 infection_phenotype_Blood: symbol sa207; levels 0-1; fixed
- D-dimer: symbol sa210; levels 0-1
- Plasminogen: symbol sa211; levels 0-1; hgnc 9071
- Plasmin_Blood: symbol sa212; levels 0-1; hgnc PLG
- PLAT_Blood: symbol sa213; levels 0-1; hgnc 9051
- SERPINE1: symbol sa224; levels 0-1; hgnc 8593
- PLAT_Blood: symbol sa225; levels 0-1; fixed; hgnc 9051
- TAFI: symbol sa227; levels 0-1; hgnc 1546
- PLAU: symbol sa236; levels 0-1; hgnc 9052
- TNF: symbol sa238; levels 0-1; hgnc 11892
- IL6: symbol sa242; levels 0-1; hgnc 6018
- IL1B: symbol sa244; levels 0-1; hgnc 5992
- Kininogen: symbol sa250; levels 0-1; hgnc KNG1
- Kallikrein: symbol sa251; levels 0-1; hgnc KLKB1
- C3: symbol sa252; levels 0-1; fixed; hgnc 1318
- C5a: symbol sa253; levels 0-1; hgnc C5
- Thrombosis_phenotype_Blood: symbol sa271; levels 0-1
- Thrombomodulin: symbol sa301; levels 0-1; hgnc 11784
- IL8: symbol sa304; levels 0-1; hgnc 6025
- IL2RA: symbol sa306; levels 0-1; hgnc 6008
- C3a: symbol sa308; levels 0-1; hgnc C3
- C3b: symbol sa310; levels 0-1; hgnc C3
- C5: symbol sa314; levels 0-1; fixed; hgnc 1331
- Heparin_simple_molecule: symbol sa355; levels 0-1; fixed; CHEBI:28304
- MASP1: symbol sa358; levels 0-1; hgnc 6901
- C4: symbol sa363; levels 0-1; fixed
- C4a: symbol sa364; levels 0-1; hgnc 1323
- C4b: symbol sa365; levels 0-1; hgnc 1324
- C2: symbol sa366; levels 0-1; fixed; hgnc 1248
- C2a: symbol sa367; levels 0-1; hgnc C2
- C2b: symbol sa368; levels 0-1; hgnc C2
- MBL2: symbol sa362; levels 0-1; fixed; hgnc 6902
- CFI: symbol sa385; levels 0-1; fixed; hgnc 2771
- C4d: symbol sa387; levels 0-1; hgnc C4b
- C4d deposition_phenotype: symbol sa388; levels 0-1
- septal capillary necrosis_phenotype: symbol sa389; levels 0-1
- C5b-9 deposition_phenotype: symbol sa390; levels 0-1
- S: symbol sa391; levels 0-1; fixed; UniProt P0DTC2 S; UniProt P59594 S
- ACE2_Endothelium, vascular: symbol sa394; levels 0-1; hgnc 13557
- Fibrin monomer: symbol sa395; levels 0-1
- Small peptide_Blood: symbol sa397; levels 0-1
- ACE2_Blood: symbol sa398; levels 0-1; fixed; hgnc 13557
- angiotensin I-7_simple_molecule: symbol sa400; levels 0-1; CHEBI:55438
- Bradykinin: symbol sa402; levels 0-1; CHEBI:3165
- Bradykinin(1-5): symbol sa407; levels 0-1
- apoptosis_phenotype: symbol sa408; levels 0-1; GO:0006915
- platelet aggregation_phenotype: symbol sa409; levels 0-1; GO:0030168
- CRP: symbol sa410; levels 0-1; hgnc 2367
- VWF: symbol sa411; levels 0-1; hgnc 12726
- SERPINF2: symbol sa412; levels 0-1; fixed; hgnc 9075
- Prorenin: symbol sa415; levels 0-1; fixed; hgnc 9958
- cytokine storm_phenotype: symbol sa416; levels 0-1; fixed
- MASP2 deposition_phenotype: symbol sa417; levels 0-1
- Fibrin polymer: symbol sa424; levels 0-1
- F13a: symbol sa425; levels 0-1; fixed; hgnc F13
- platelet activation_phenotype: symbol sa430; levels 0-1; GO:0030168
- GP6: symbol sa431; levels 0-1; fixed; hgnc HGNC:14388
- thrombus formation_phenotype: symbol sa441; levels 0-1
- MASP2: symbol sa459; levels 0-1; hgnc 6902
- Plasmin_Blood: symbol sa468; levels 0-1; fixed; hgnc PLG
- SARS-CoV-2 infection_phenotype_Blood: symbol sa480; levels 0-1; fixed
- SARS-CoV-2 infection_phenotype_Blood: symbol sa481; levels 0-1; fixed
- MAS1: symbol sa483; levels 0-1; hgnc 6899
- AGTR1_Platelet: symbol sa484; levels 0-1; hgnc 336
- SARS-CoV-2 viral entry_phenotype: symbol sa485; levels 0-1
- Thrombin_Blood: symbol sa498; levels 0-1; fixed; hgnc F2
- SARS-CoV-2 infection_phenotype_Blood: symbol sa499; levels 0-1; fixed
- aldosterone_simple_molecule_Blood: symbol sa503; levels 0-1; CHEBI:27584
- aldosterone_simple_molecule_Endothelium, vascular: symbol sa509; levels 0-1
- NR3C2: symbol sa516; levels 0-1; hgnc 7979
- vascular remodeling_phenotype: symbol sa518; levels 0-1; GO:0001974
- AGTR1_Endothelium, vascular: symbol sa519; levels 0-1; hgnc 336
- K+_ion: symbol sa521; levels 0-1; CHEBI:29103
- ACTH_simple_molecule: symbol sa527; levels 0-1; fixed; hgnc 9201
- Thrombosis_phenotype_default_compartment: symbol sa529; levels 0-1
- vascular inflammation_phenotype: symbol sa530; levels 0-1
- Hypokalemia_phenotype: symbol sa531; levels 0-1

Logical rules
- KNG1:KLKB1_complex: level 1 if sa167 = 1 and sa169 = 1; otherwise 0
   inputs: KLKB1 (activates), KNG1 (activates)
   PMID 7944388
   KNG1 forms complex with KLKB1. PMID: 7944388
- F5a:F10a_complex: level 1 if sa177 = 1 and sa175 = 1 and sa202 = 0 or sa200 = 1 and csa25 = 0 and sa205 = 0; otherwise 0
   inputs: F10 (activates), F9a (activates), Antithrombin (inhibits), F5 (activates), Thrombin:Thrombomodulin_complex (inhibits), PROC (inhibits)
   PMID 2303476, PMID 11551226, PMID 15853774, PMID 6282863, PMID 6572921, PMID 2322551
   F5a interacts with F10a. PMID:2303476 Factor F9a increases hydrolysis of F10. PMID:11551226 AT-III inhibits thrombin,factors IXa, Xa and XIa. PMID:15853774 Human Factor V was activated by Factor X and Thrombin. PMID: 2322551 Complex formation between thrombin and thrombomodulin inhibits both thrombin-catalyzed fibrin formation and factor V activation.PMID: 6282863 PROC inhibits activation of coagulation factor F5a. PMID:6572921
- F8:F9_complex: level 1 if sa175 = 1 and sa180 = 1; otherwise 0
   inputs: F9a (activates), F8a (activates)
   PMID 22471307
   Heme binds to factor VIII and inhibits its interaction with activated factor IX. PMID:22471307
- PLAT:SERPINE1_complex: level 1 if sa224 = 1 and sa225 = 1 and sa499 = 1; otherwise 0
   inputs: SERPINE1 (activates), PLAT_Blood (sa225) (activates), SARS-CoV-2 infection_phenotype_Blood (sa499) (activates)
   PMID 22449964
   SERPINE1 forms complex with PLAT. PMID:22449964 The level of t-PA/PAI-1 Complex (t-PAIC) was higher in COVID-19 patients were higher than health controls, and also higher in the patients with thrombotic disease than without thrombotic disease in whole blood samples. DOI:10.1101/2020.04.25.20077842
- Fibrinogen_complex: level 1 if sa499 = 1; otherwise 0
   inputs: SARS-CoV-2 infection_phenotype_Blood (sa499) (activates)
   PMID 32172226
   The values of D-dimer, fibrin/fibrinogen degradation products (FDP), and fibrinogen (FIB) in all SARS-CoV-2 cases were substantially higher than those in healthy controls. PMID:2117226
- TAT complex_complex: level 1 if sa202 = 1 and sa181 = 1 and sa481 = 1; otherwise 0
   inputs: Antithrombin (activates), Thrombin_Blood (sa181) (activates), SARS-CoV-2 infection_phenotype_Blood (sa481) (activates)
   PMID 8136018
   Antithrombin interacts with thrombin. PMID:8136018 The level of TAT Complex was higher in COVID-19 patients were higher than health controls, and also higher in the patients with thrombotic disease than without thrombotic disease in whole blood samples. DOI:10.1101/2020.04.25.20077842
- Thrombin:Thrombomodulin_complex: level 1 if sa181 = 1 and sa301 = 1; otherwise 0
   inputs: Thrombin_Blood (sa181) (activates), Thrombomodulin (activates)
   PMID 6282863, PMID 8388351
   Thrombomodulin binds to thrombin at an anion-binding exosite on the carboxyl-terminal side of the substrate binding cleft. This interaction interferes with the recognition and cleavage of fibrinogen, factor V, and the platelet thrombin receptor. PMID: 8388351 Complex formation between thrombin and thrombomodulin inhibits both thrombin-catalyzed fibrin formation and Factor V activation. PMID: 6282863
- C3b:Bb:C3b_complex: level 1 if sa310 = 1 and csa26 = 1; otherwise 0
   inputs: C3b (activates), C3b:Bb_complex (activates)
   PMID 26521297
   C3-activation by the classical, lectin or alternative C3 convertase results in the formation of the C5 (C3bBbC3b) convertase. PMID: 26521297
- C5b-9_complex_Endothelium, vascular (csa32): level 1 if sa207 = 1 or (csa35 = 1 or csa27 = 1) and sa314 = 1; otherwise 0
   inputs: SARS-CoV-2 infection_phenotype_Blood (sa207) (activates), C5 (activates), C2a:C4b_complex (activates), C3b:Bb:C3b_complex (activates)
   PMID 6796960, PMID 284414, PMID 5058233, PMID 5058233, PMID 30083158, PMID 12878586
   The elevated circulatory levels of C5b-9 were also reported in severe cases of COVID-19. PMCID:PMC7260598 Molar ratio estimates indicated that 1 mol of C5b,C9dimer,C6,C7,an dC8 and 3-4mol of C9 monomer were present per M C5b-9 complex. PMID: 6796960 The first step requires cleavage of C5 into the small anaphylatoxin C5a and the large fragment C5b by the C5 convertase. C6 binds the labile C5b intermediate, resulting in a stable C5b6 complex. C7 binds C5b6, anchoring the newly formed C5b7 complex to the membrane surface. C8, a heterotrimeric protein composed of C8α, C8β and C8γ, is incorporated
- C2a:C4b_complex: level 1 if sa365 = 1 and sa367 = 1; otherwise 0
   inputs: C4b (activates), C2a (activates)
   PMID 26521297
   The classical pathway is activated by antibodies [one IgM molecule, multiple (preferably 6) IgG molecules] leading to the formation of the classical C3 convertase (C2aC4b) by the activation C2 and C4 by C1s/C1r. PMID: 26521297
- ACE2:Spike_complex: level 1 if sa398 = 1 and sa391 = 1; otherwise 0
   inputs: ACE2_Blood (activates), S (activates)
   PMID 32275855
   Recently, ACE2 was reported as an entry receptor for SARS-CoV-2. In this study, the crystal structure of the C-terminal domain of SARS-CoV-2 (SARS-CoV-2-CTD) spike (S) protein in complex with human ACE2 (hACE2) was presented, which reveals a hACE2-binding mode similar overall to that observed for SARS-CoV. PMID:32275855
- SERPINF2:Plasmin_complex: level 1 if sa212 = 1 and sa412 = 1 and sa481 = 1; otherwise 0
   inputs: Plasmin_Blood (sa212) (activates), SERPINF2 (activates), SARS-CoV-2 infection_phenotype_Blood (sa481) (activates)
   PMID 2437112
   Human alpha 2-antiplasmin rapidly forms a stable, equimolar complex with either its target enzyme, plasmin, or with trypsin. PMID: 2437112 The level of SERPINF2-Plasmin Complex (PIC) was higher in COVID-19 patients were higher than health controls, and also higher in the patients with thrombotic disease than without thrombotic disease in whole blood. DOI:10.1101/2020.04.25.20077842
- Fibrinogen:GP6_complex: level 1 if csa17 = 1 and sa431 = 1; otherwise 0
   inputs: Fibrinogen_complex (activates), GP6 (activates)
   PMID 29472360
   Human glycoprotein VI binds to immobilized fibrinogen and show that this contributes to platelet spreading and platelet aggregation under flow. PMID: 29472360
- GP6:alpha2beta1:VWF_complex: level 1 if csa39 = 1 and sa411 = 1; otherwise 0
   inputs: GP6:alpha2:beta1_complex (activates), VWF (activates)
   PMID 25051961
   GPVI and α2β1 to primary hemostasis confirm that collagen binding by VWF, GPVI, and α2β1 have major roles in thrombus formation. PMID: 25051961
- GP6:alpha2:beta1_complex: level 1 if sa431 = 1 and csa41 = 1; otherwise 0
   inputs: GP6 (activates), ITGA2:ITGAB1_complex (activates)
   PMID 25051961
   GPVI and α2β1 to primary hemostasis confirm that collagen binding by VWF, GPVI, and α2β1 have major roles in thrombus formation. PMID: 25051961
- C5b-9_complex_Endothelium, vascular (csa43): level 1 if csa32 = 1 and sa391 = 1; otherwise 0
   inputs: C5b-9_complex_Endothelium, vascular (csa32) (activates), S (activates)
   PMID 32299776
   There was co-localization of COVID-19 spike glycoproteins with C4d and C5b-9 in the interalveolar septa and the cutaneous microvasculature of 2 cases examined. PMID: 32299776
- F12a: level 1 if sa170 = 1 and sa167 = 1; otherwise 0
   inputs: F12 (activates), KLKB1 (activates)
   PMID 7391081, PMID 864009
   Accelerated cleavage of surface-bound radiolabeled HF (Factor XII) was demonstrated after incubation with HFa (FXIIa) but not HFf, indicating that HFa (FXIIa) is the form of active enzyme responsible for autocleavage. PMID: 7391081 The effective contact activation of Hageman factor in plasma requires prekallikrein and HMWK, and that plasmas deficient in either of these proteins do not develop normal clotting, kinin, and fibrinolytic activities upon exposure to glass. PMID: 864009
- Small peptide_Blood (sa171): level 1 if sa170 = 1 and sa167 = 1; otherwise 0
   inputs: F12 (activates), KLKB1 (activates)
   PMID 7391081, PMID 864009
   Accelerated cleavage of surface-bound radiolabeled HF (Factor XII) was demonstrated after incubation with HFa (FXIIa) but not HFf, indicating that HFa (FXIIa) is the form of active enzyme responsible for autocleavage. PMID: 7391081 The effective contact activation of Hageman factor in plasma requires prekallikrein and HMWK, and that plasmas deficient in either of these proteins do not develop normal clotting, kinin, and fibrinolytic activities upon exposure to glass. PMID: 864009
- F11: level 1 if sa165 = 1 and sa181 = 1; otherwise 0
   inputs: F12a (activates), Thrombin_Blood (sa181) (activates)
   PMID 21304106, PMID 8631976
   Prekallikrein is cleaved by factor XII to form kallikrein, which then cleaves factor XII first to alpha-factor XIIa and then trypsin cleaves it to beta-factor XIIa. Alpha-factor XIIa activates factor XI to factor XIa. PMID:21304106 F2(Thrombin) increases activation of coagulation factor F11. PMID:8631976
- F11a: level 1 if sa165 = 1 and sa181 = 1; otherwise 0
   inputs: F12a (activates), Thrombin_Blood (sa181) (activates)
   PMID 21304106, PMID 8631976
   Prekallikrein is cleaved by factor XII to form kallikrein, which then cleaves factor XII first to alpha-factor XIIa and then trypsin cleaves it to beta-factor XIIa. Alpha-factor XIIa activates factor XI to factor XIa. PMID:21304106 F2(Thrombin) increases activation of coagulation factor F11. PMID:8631976
- F9a: level 1 if sa174 = 1 and sa173 = 1; otherwise 0
   inputs: F9 (activates), F11a (activates)
   PMID 9100000
   Factor IX Activation by Factor XIa proceeds without release of a free intermediate. PMID:9100000
- Small peptide_Blood (sa178): level 1 if sa177 = 1 and sa175 = 1 and sa202 = 0; otherwise 0
   inputs: F10 (activates), F9a (activates), Antithrombin (inhibits)
   PMID 11551226, PMID 15853774
   Factor F9a increases hydrolysis of F10. PMID:11551226 AT-III inhibits thrombin,factors IXa, Xa and XIa. PMID:15853774
- F8: level 1 if sa207 = 1; otherwise 0
   inputs: SARS-CoV-2 infection_phenotype_Blood (sa207) (activates)
   PMID 32367170
   Von Willebrand (vWF) activity, vWF antigen and FVIII were considerably increased in patients with COVID-19. PMID: 32367170
- F8a: level 1 if sa179 = 1 and sa181 = 1 and sa205 = 0; otherwise 0
   inputs: F8 (activates), Thrombin_Blood (sa181) (activates), PROC (inhibits)
   PMID 15746105
   Thrombin catalyzes the proteolytic activation of factor VIII, cleaving two sites in the heavy chain and one site in the light chain of the procofactor. PMID:15746105
- Thrombin_Blood (sa181): level 1 if sa203 = 1 and sa355 = 1 and sa202 = 0; otherwise 0
   inputs: Thrombin_Blood (sa203) (activates), Antithrombin (inhibits), Heparin_simple_molecule (activates)
   PMID 579490
   The inhibitory capacity of antithrombin III (AT III) was measured by a quantitative method independent of the velocity of inhibition. When AT III was in excess of thrombin in plasma or in purified system the capacity of inhibitor decreased quantitatively in proportion to the amount of thrombin neutralized. Heparin present in reaction together with thrombin invariably induced a more extensive utilization of inhibitor than thrombin alone. PMID: 579490
- Small peptide_Blood (sa183): level 1 if sa179 = 1 and sa181 = 1 and sa205 = 0; otherwise 0
   inputs: F8 (activates), Thrombin_Blood (sa181) (activates), PROC (inhibits)
   PMID 15746105
   Thrombin catalyzes the proteolytic activation of factor VIII, cleaving two sites in the heavy chain and one site in the light chain of the procofactor. PMID:15746105
- angiotensin II_simple_molecule: level 1 if sa480 = 1 or sa195 = 1 or sa195 = 1 and sa198 = 1; otherwise 0
   inputs: SARS-CoV-2 infection_phenotype_Blood (sa480) (activates), angiotensin I_simple_molecule (activates), ACE (activates)
   PMID 32048163, PMID 32048163, PMID 190881, PMID 10969042
   SARS-COV-2 infection icreases the level of Angiotesin II in blood plasma. PMID:32048163 SARS-COV-2 infection icreases the level of Angiotesin II in blood plasma. PMID: 32048163 In a classical view, the renin–angiotensin system (RAS) is considered an endocrine system whose active metabolite, the angiotensin II (Ang II), is produced by enzymatic sequential cleavage from the angiotensinogen substratum of hepatic origin. In the bloodstream, the renin, a highly specifi c protease, converts the circulating angiotensinogen into the decapeptide Ang I, which, in turn is converted to Ang II by the angio
- angiotensin I_simple_molecule: level 1 if sa196 = 1 and sa197 = 1; otherwise 0
   inputs: AGT (activates), REN (activates)
   PMID 10585461, PMID 30934934, PMID 6172448
   Renin provides only one known function, to cleave the 10-amino acid precursor peptide angiotensin I (Ang-I),1 from the N terminus of mature angiotensinogen (AGT). PMID:10585461
- REN: level 1 if sa415 = 1 and sa251 = 1; otherwise 0
   inputs: Prorenin (activates), Kallikrein (activates)
   PMID 692685
   Human urinary kallikrein converts inactive to active renin. PMID: 692685
- ACE: level 1 if sa503 = 1; otherwise 0
   inputs: aldosterone_simple_molecule_Blood (activates)
   PMID 5932931
   Aldosterone significantly increased steady-state ACE mRNA levels and its enzymatic activities via a JAK2-dependent pathway in rat endothelial cells. PMID:15932931
- Antithrombin: level 1 if sa499 = 0; otherwise 0
   inputs: SARS-CoV-2 infection_phenotype_Blood (sa499) (inhibits)
   PMID 32302438
   Whole blood from 24 patients admitted at the intensive care unit because of Covid-19 was collected and evaluated. Fibrinogen was increased and D-dimer was dramatically increased. C-reactive protein was increased. Factor VIII and von Willebrand factor (n=11) were increased. Antithrombin (n=11) was marginally decreased and protein C (n=11) was increased. The results of this cohort of patients with Covid-19 are not consistent with acute disseminated intravascular coagulation (DIC), rather they support hypercoagulability together with a severe inflammatory state. PMID: 32302438
- Thrombin_Blood (sa203): level 1 if sa182 = 1 and csa13 = 1; otherwise 0
   inputs: Prothrombin (activates), F5a:F10a_complex (activates)
   PMID 4430674, PMID 3818642
   Conversion of prothrombin to thrombin catalyzes by F5a-F10a complex. PMID:4430674,PMID:3818642
- PROC: level 1 if sa207 = 1; otherwise 0
   inputs: SARS-CoV-2 infection_phenotype_Blood (sa207) (activates)
   PMID 32302438
   Fibrinogen was increased and D-dimer was dramatically increased. C-reactive protein was increased in covid-19 patients. Factor VIII and von Willebrand factor (n=11) were increased. Antithrombin (n=11) was marginally decreased and protein C (n=11) was increased. PMID: 32302438
- D-dimer: level 1 if (sa212 = 1 or sa227 = 1 or sa499 = 1) and sa424 = 1; otherwise 0
   inputs: Fibrin polymer (activates), Plasmin_Blood (sa212) (activates), TAFI (activates), SARS-CoV-2 infection_phenotype_Blood (sa499) (activates)
   PMID 29096812, PMID 10574983, PMID 32172226
   D-dimer is generated when the cross-linked fibrinnet work undergoes plasmin-mediated degradation. PMID: 29096812 CBP2 peptidase removes C-terminal lysine residues from fibrin that has already been partially degraded by plasmin. PMID:10574983 The values of D-dimer, fibrin/fibrinogen degradation products (FDP), and fibrinogen (FIB) in all SARS-CoV-2 cases were substantially higher than those in healthy controls. PMID:32172226
- Plasminogen: level 1 if csa32 = 1; otherwise 0
   inputs: C5b-9_complex_Endothelium, vascular (csa32) (activates)
   PMID 9012652
   Complement C5b-9 increases plasminogen binding and activation on human endothelial cells. PMID: 9012652
- Plasmin_Blood (sa212): level 1 if (sa213 = 1 or sa236 = 1 or sa173 = 1 or sa167 = 1) and sa211 = 1; otherwise 0
   inputs: Plasminogen (activates), PLAT_Blood (sa213) (activates), PLAU (activates), F11a (activates), KLKB1 (activates)
   PMID 89876, PMID 3850647, PMID 2966802, PMID 6539333
   XIa can directly activate PG to PL. PMID:89876 Kallikrein activates PG to PL. PMID:3850647 tPA (PLAT) catalysis plasmin formation from plasminogen. PMID:2966802 Urokinase-type plasminogen activater catalyses plasmin formation from plasminogen. PMID:6539333
- PLAT_Blood (sa213): level 1 if sa402 = 1 or (sa402 = 1 or sa194 = 1) and sa225 = 1 and sa224 = 0 and sa400 = 0 and sa205 = 0; otherwise 0
   inputs: Bradykinin (activates), PLAT_Blood (sa225) (activates), SERPINE1 (inhibits), angiotensin II_simple_molecule (activates), angiotensin I-7_simple_molecule (inhibits), PROC (inhibits)
   PMID 9066005, PMID 10373228, PMID 3124286, PMID 12091055, PMID 3096399
   In vivo data suggest that infusion of bradykinin results in an increase in circulating t-PA levels without an effect on PAI-1. PMID: 9066005 Bradykinin stimulates tissue plasminogen activator release in human vasculature. PMID:10373228 Plasminogen activator inhibitor-1 is the Primary inhibitor of tissue-type plasminogen activator in pregnancy plasma. PMID:3124286 Ang II increased PAI-1 and tissue plasminogen activator (t-PA) release, while its metabolite angiotensin-(1-7) (Ang-(1-7)) amino acid fragment decreased them. PMID:12091055 Bovine-activated protein C also decreased PAI activity of who